SKA3 Promotes tumor growth by regulating CDK2/P53 phosphorylation in hepatocellular carcinoma.
SKA3 Promotes tumor growth by regulating CDK2/P53 phosphorylation in hepatocellular carcinoma. Yuchen Hou, et al. Cell Death Dis. 2019 Dec;10(12):929. PMC6895034, Fig. 8

SKA3 influences cell proliferation and apoptosis in LM3 and Huh7 cells via P53 signaling pathway. Furthermore, SKA3 affects the phosphorylation of P53 at P53-pSer15, and P53-pSer46 through inhibiting the interaction between CDK2 and P53.

Automatic matches of the figure's words to Homo sapiens gene names (unchecked): CDK2, CDKL3, CDK3, CDK4, CDK5, CDK6, CDK7, CDK8, CDK9, CDK19, CDK20, CDKL4, CDK16, CDK17, CDK18, CDK12, CDK14, CDK15, CDKL5, CDK11A, CDK10, CDK13, CDKL1, CDKL2, CDK1, CDK11B, TP53, SKA3
